Pathway figure: Genomic, physiologic, and proteomic insights into metabolic versatility in Roseobacter clade bacteria isolated from deep-sea water
Paper: Genomic, physiologic, and proteomic insights into metabolic versatility in Roseobacter clade bacteria isolated from deep-sea water. Kai Tang, et al. Sci Rep. 2016;6:35528. PMC5071866, F2

Caption: The cytoplasmic membrane is depicted in grey. Different color arcs represent nutrient and energy metabolic pathways. Transporter systems are detailed in . CBB, Calvin-Benson-Bassham cycle; Sox, the Sox multi-enzyme system; cbb3, cytochrome oxidase cbb3; cytbc1, cytochrome bc1 complex; Cytc, cytochrome c protein; UQ, ubiquinone; NAD(P)H, NADH (or NADPH)-quinone oxidoreductases; EMP, Embden-Meyerhof-Parnas; ED, Entner-Doudoroff; PP, pentose phosphate pathway; PEP, phosphoenolpyruvate; PHB, poly-3-hydroxybutyrate; ABC, ATP-binding cassette transporter systems; TRAP, tripartite ATP-independent periplasmic systems; MFS, major facilitator superfamily; Anti, antiporter; Sym, symporter; Sulp, sulfate or bicarbonate transporter; AMT, ammonium transporter.
